Reaction: 2-Aminobenzoyl-LDKVNLGG-3-nitrotyrosine + H2O <-> 2-Aminobenzoyl-LDKVN + LGG-3-nitrotyrosine (SABIO-RK)

Streptococcus pyogenes: streptopain (EC 3.4.22.10), speB (P0C0J0). Source: Substrate specificity of the streptococcal cysteine protease (PMID 11553627).
  H2O + 2-Aminobenzoyl-LDKVNLGG-3-nitrotyrosine => 2-Aminobenzoyl-LDKVN + LGG-3-nitrotyrosine
  values for wildtype, pH 7.0: kcat/Km(2-Aminobenzoyl-LDKVNLGG-3-nitrotyrosine) 1.9e+04 M^-1 s^-1